Htr1f (MGI:MGI:99842)
Organism: Mus musculus
Type: Gene Ontology causal activity model

Annotated activities:
- Htr1f has G protein-coupled serotonin receptor activity [sequence similarity: PMID 8380639]
- Htr1f has serotonin binding [sequence similarity: PMID 8380639]